Relations of Homo sapiens PLD2 in Recon X, through Pathway Commons
Pathway Commons derived these pairs by rule from the database's reactions. Any PMIDs belong to those reactions, and may not test the pair.

PLD2 catalyses a step that follows the step catalysed by ABCB4 [PMID 7912658, 9395408, 9582313, 11826283]; AGPAT1 [PMID 3135804, 11182251]; AGPAT2 [PMID 3135804, 11182251]; AGPAT4 [PMID 3135804, 11182251]; AGPAT5 [PMID 3135804, 11182251]; ATP10A [PMID 9395408, 9582313, 10198212, 10856717, 11182251, 11353404]; ATP8A1 [PMID 10198212, 10856717, 11182251, 11353404]; CDIPT [PMID 2425833, 3135804]; CEPT1 [PMID 8530346, 9140189, 9395408, 9582313, 9761774, 10191259 and 3 more]; CHPT1 [PMID 9395408, 9582313]; DGKA [PMID 3135804, 11182251]; DGKB [PMID 3135804, 11182251]; DGKD [PMID 3135804, 11182251]; DGKG [PMID 3135804, 11182251]; DGKH [PMID 3135804, 11182251]; DGKI [PMID 3135804, 11182251]; DGKQ [PMID 3135804, 11182251]; DGKZ [PMID 3135804, 11182251]; GPAT4 [PMID 3135804, 11182251]; HACD1 [PMID 8602861, 8661012, 10395894, 10721716, 11182251, 15489334]; HACD2 [PMID 8602861, 8661012, 10395894, 10721716, 11182251, 15489334]; IMPA1 [PMID 1377913, 2906139, 3135804, 9322233]; IMPA2 [PMID 1377913, 2906139, 3135804, 9322233]; PSPH [PMID 9188776, 9573387, 11182251]; PTDSS1 [PMID 9395408, 9582313, 11182251].
PLD2 catalyses a step that follows the step catalysed by PTDSS2 [PMID 11182251]; SELENOI [PMID 9395408, 9582313]; SHMT1 [PMID 8505317, 8611185, 9038835, 11182251]; SLC1A4 [PMID 11182251, 14530974]; SLC1A5 [PMID 11182251, 14530974]; SLC2A13 [PMID 3135804, 11500374, 12750891]; SLC38A1 [PMID 10747860, 10891391, 10930503, 11182251, 11325958, 11342143 and 1 more]; SLC38A2 [PMID 10747860, 10891391, 10930503, 11182251, 11325958, 11342143 and 1 more]; SLC38A4 [PMID 10747860, 10891391, 10930503, 11182251, 11325958, 11342143 and 1 more]; SLC38A5 [PMID 11182251, 12845534]; SLC3A1 [PMID 11182251, 14770310]; SLC3A2 [PMID 10734121, 10863037, 11182251, 14770310]; SLC5A11 [PMID 1372904, 3135804, 7537337, 7789985, 12039040, 12133831 and 2 more]; SLC5A3 [PMID 1372904, 3135804, 7537337, 7789985, 12039040, 12133831 and 2 more]; SLC6A14 [PMID 10747860, 10891391, 10930503, 11182251, 11325958, 11342143 and 2 more]; SLC7A10 [PMID 10734121, 10863037, 11182251, 14770310]; SLC7A5 [PMID 11182251, 14770309, 14770310]; SLC7A6 [PMID 11182251, 14770309, 14770310]; SLC7A7 [PMID 11182251, 14770310].
PLD2 catalyses a step that precedes the step catalysed by ATP10A [PMID 10198212, 10856717, 11182251, 11353404]; ATP8A1 [PMID 10198212, 10856717, 11182251, 11353404]; CAD [PMID 6469715, 10347152, 11182251]; CDIPT [PMID 2425833, 3135804]; CDS1 [PMID 3135804, 3718705, 8530346, 9115637, 9395408, 9407135 and 2 more]; CHAT [PMID 1339386, 8530346, 9140189, 9395408, 9582313, 9761774 and 5 more]; CHKA [PMID 8530346, 9140189, 9395408, 9582313, 9761774, 9973503 and 5 more]; CHKB [PMID 8530346, 9140189, 9395408, 9582313, 9761774, 9973503 and 5 more]; DGKA [PMID 3135804, 9395408, 9582313, 11182251]; DGKB [PMID 3135804, 9395408, 9582313, 11182251]; DGKD [PMID 3135804, 9395408, 9582313, 11182251]; DGKG [PMID 3135804, 9395408, 9582313, 11182251]; DGKH [PMID 3135804, 9395408, 9582313, 11182251]; DGKI [PMID 3135804, 9395408, 9582313, 11182251]; DGKQ [PMID 3135804, 9395408, 9582313, 11182251]; DGKZ [PMID 3135804, 9395408, 9582313, 11182251]; DPM2 [PMID 3135804, 7680492, 8193350, 8407896, 8806613, 9325057 and 6 more]; FASN [PMID 1313850, 1992775, 3085711, 3135804, 7822436, 8240303 and 1 more]; HCST [PMID 3135804, 7624799, 7628435, 7713498, 8246984, 9113989 and 3 more]; MIOX [PMID 3135804, 15504367]; PI4K2A [PMID 164238, 3135804, 8662589, 12324459]; PI4KB [PMID 164238, 3135804, 8662589, 12324459]; PIGA [PMID 3135804, 7680492, 8193350, 8407896, 8806613, 9325057 and 6 more]; PIGC [PMID 3135804, 7680492, 8193350, 8407896, 8806613, 9325057 and 6 more]; PIGH [PMID 3135804, 7680492, 8193350, 8407896, 8806613, 9325057 and 6 more].
PLD2 catalyses a step that precedes the step catalysed by PIGP [PMID 3135804, 7680492, 8193350, 8407896, 8806613, 9325057 and 6 more]; PIGQ [PMID 3135804, 7680492, 8193350, 8407896, 8806613, 9325057 and 6 more]; PIK3C2A [PMID 3135804, 7624799, 7628435, 7713498, 8246984, 9113989 and 3 more]; PIK3C2B [PMID 3135804, 7624799, 7628435, 7713498, 8246984, 9113989 and 3 more]; PIK3C2G [PMID 3135804, 7624799, 7628435, 7713498, 8246984, 9113989 and 3 more]; PIK3C3 [PMID 3135804, 7624799, 7628435, 7713498, 8246984, 9113989 and 3 more]; PIK3CA [PMID 3135804, 7624799, 7628435, 7713498, 8246984, 9113989 and 3 more]; PIK3CB [PMID 3135804, 7624799, 7628435, 7713498, 8246984, 9113989 and 3 more]; PIK3CD [PMID 3135804, 7624799, 7628435, 7713498, 8246984, 9113989 and 3 more]; PIK3CG [PMID 3135804, 7624799, 7628435, 7713498, 8246984, 9113989 and 3 more]; PIK3R1 [PMID 3135804, 7624799, 7628435, 7713498, 8246984, 9113989 and 3 more]; PIK3R2 [PMID 3135804, 7624799, 7628435, 7713498, 8246984, 9113989 and 3 more]; PIK3R3 [PMID 3135804, 7624799, 7628435, 7713498, 8246984, 9113989 and 3 more]; PIK3R5 [PMID 3135804, 7624799, 7628435, 7713498, 8246984, 9113989 and 3 more]; PIP5K1A [PMID 3135804, 9660759, 10358929]; PIP5K1B [PMID 3135804, 9660759, 10358929]; PIP5K1C [PMID 3135804, 9660759, 10358929]; PLCB3 [PMID 1644792, 2167438, 3135804, 7607669, 7612006, 7633416 and 17 more]; PLCB4 [PMID 1644792, 2167438, 3135804, 7607669, 7612006, 7633416 and 17 more]; PLCD1 [PMID 1644792, 2167438, 3135804, 7607669, 7612006, 7633416 and 17 more]; PLCD3 [PMID 1644792, 2167438, 3135804, 7607669, 7612006, 7633416 and 17 more]; PLCD4 [PMID 1644792, 2167438, 3135804, 7607669, 7612006, 7633416 and 17 more]; PLCE1 [PMID 1644792, 2167438, 3135804, 7607669, 7612006, 7633416 and 17 more]; PLCG1 [PMID 1644792, 2167438, 3135804, 7607669, 7612006, 7633416 and 17 more]; PLCG2 [PMID 1644792, 2167438, 3135804, 7607669, 7612006, 7633416 and 17 more].
PLD2 catalyses a step that precedes the step catalysed by PLCH1 [PMID 1644792, 2167438, 3135804, 7607669, 7612006, 7633416 and 17 more]; PLCH2 [PMID 1644792, 2167438, 3135804, 7607669, 7612006, 7633416 and 17 more]; PLCL1 [PMID 1644792, 2167438, 3135804, 7607669, 7612006, 7633416 and 17 more]; PLCXD2 [PMID 1644792, 2167438, 3135804, 7607669, 7612006, 7633416 and 17 more]; PLCZ1 [PMID 1644792, 2167438, 3135804, 7607669, 7612006, 7633416 and 17 more]; PLPP1 [PMID 1384468, 3135804, 8498538, 9395408, 9582313, 11182251 and 5 more]; PLPP2 [PMID 3135804, 9395408, 9582313, 11182251]; PLPP3 [PMID 3135804, 9395408, 9582313, 11182251]; PTDSS1 [PMID 9395408, 9582313, 11182251]; PTDSS2 [PMID 11182251]; SDS [PMID 2674117, 11182251]; SHMT1 [PMID 8505317, 8611185, 9038835, 11182251]; SLC1A4 [PMID 11182251, 14530974]; SLC1A5 [PMID 11182251, 14530974]; SLC22A2 [PMID 9395408, 9582313, 12883891]; SLC22A5 [PMID 9395408, 9582313, 12883891]; SLC2A13 [PMID 3135804, 11500374, 12750891]; SLC38A5 [PMID 11182251, 12845534]; SLC3A1 [PMID 11182251]; SLC3A2 [PMID 10734121, 10863037, 11182251, 14770310]; SLC5A11 [PMID 1372904, 3135804, 7537337, 7789985, 12039040, 12133831 and 2 more]; SLC5A3 [PMID 1372904, 3135804, 7537337, 7789985, 12039040, 12133831 and 2 more]; SLC5A7 [PMID 9395408, 9582313, 11027560, 11068039, 12675135]; SLC7A10 [PMID 10734121, 10863037, 11182251, 14770310]; SLC7A5 [PMID 11182251, 14770309, 14770310].
PLD2 catalyses a step that precedes the step catalysed by SLC7A6 [PMID 11182251, 14770309, 14770310]; SLC7A9 [PMID 11182251]; SPTLC1 [PMID 11182251]; SPTLC2 [PMID 11182251].
PLD2 controls consumption of 1,2-diacyl-sn-glycero-3-phosphocholine(1+) [PMID 9395408, 9582313]; 1-phosphatidyl-1D-myo-inositol(1-) [PMID 3135804]; L-serine [PMID 11182251]; myo-inositol [PMID 3135804]; phosphatidate(2-) [PMID 3135804, 11182251]; phosphatidyl-L-serine [PMID 11182251].
PLD2 controls production of 1-phosphatidyl-1D-myo-inositol(1-) [PMID 3135804]; L-serine [PMID 11182251]; choline [PMID 1384468, 1637333, 2123453, 7876145, 8530346, 9140189 and 17 more]; myo-inositol [PMID 3135804]; phosphatidate(2-) [PMID 3135804, 8530346, 9395408, 9582313, 9973503, 10224668 and 3 more]; phosphatidyl-L-serine [PMID 11182251].